Curated chemical-gene interactions, Comparative Toxicogenomics Database
Organism: organism not stated

Effects on cell and tissue processes:
- the compound results in decreased G protein-coupled acetylcholine receptor signaling pathway (PMID 30954810)

Compound: Scopolamine (MeSH D012601)
